Organism: Homo sapiens
Source: CellChatDB v2

Ligand -> receptor pairs (+ joins subunits):
FLRT1 -> UNC5A (cell-cell contact; PMID 27091502)
FLRT2 -> UNC5A (cell-cell contact; PMID 27091502)
FLRT3 -> UNC5A (cell-cell contact; PMID 27091502)
FLRT1 -> UNC5B (cell-cell contact; PMID 27091502)
FLRT2 -> UNC5B (cell-cell contact; PMID 27091502)
FLRT3 -> UNC5B (cell-cell contact; PMID 27091502)
FLRT1 -> UNC5C (cell-cell contact; PMID 27091502)
FLRT2 -> UNC5C (cell-cell contact; PMID 27091502)
FLRT3 -> UNC5C (cell-cell contact; PMID 27091502)
FLRT1 -> UNC5D (cell-cell contact; PMID 27091502)
FLRT2 -> UNC5D (cell-cell contact; PMID 27091502)
FLRT3 -> UNC5D (cell-cell contact; PMID 27091502)

Ligand-side genes: FLRT1 (Leucine-rich repeat transmembrane protein FLRT1); FLRT2 (Leucine-rich repeat transmembrane protein FLRT2); FLRT3 (Leucine-rich repeat transmembrane protein FLRT3)
Receptor genes: UNC5A (Netrin receptor UNC5A); UNC5B (Netrin receptor UNC5B); UNC5C (Netrin receptor UNC5C); UNC5D (Netrin receptor UNC5D)

Signalling family: UNC5 signalling